MNXR202405: reaction in the MetaNetX namespace

Reaction: xanthurenate [side 1] + a dicarboxylate [side 2] = xanthurenate [side 2] + a dicarboxylate [side 1]
Mass and charge balanced. Transport between compartments.
Compounds:
- xanthurenate (MNXM5989; chebi:71201), C10H6NO4, charge -1, SMILES O=C([O-])C1=CC(O)=C2C=CC=C(O)C2=N1
- a dicarboxylate (MNXM735802; chebi:28965), C2O4*, charge -2, SMILES O=C([O-])[*]C(=O)[O-]

The same reaction in each source database:
- Rhea 76099: xanthurenate(out) + a dicarboxylate(in) = xanthurenate(in) + a dicarboxylate(out)
